TRNA modification in Chromohalobacter israelensis (strain ATCC BAA-138 / DSM 3043 / CIP 106854 / NCIMB 13768 / 1H11) (Chromohalobacter salexigens)

Class: tRNA modification

Member: tRNA-cytidine(32) 2-sulfurtransferase, gene ttcA (Csal_0875), UniProt Q1QZ76, EC 2.8.1.-
  cytidine(32) in tRNA + S-sulfanyl-L-cysteinyl-[cysteine desulfurase] + AH2 + ATP => 2-thiocytidine(32) in tRNA + L-cysteinyl-[cysteine desulfurase] + A + AMP + diphosphate + H(+) [RHEA:57048]
  Cofactors: Mg(2+), [4Fe-4S] cluster
  Location: Cytoplasm
  Function: Catalyzes the ATP-dependent 2-thiolation of cytidine in position 32 of tRNA, to form 2-thiocytidine (s(2)C32). The sulfur atoms are provided by the cysteine/cysteine desulfurase (IscS) system.
  Evidence for the pathway: by sequence model
